MMD (Homo sapiens): relations recorded in Comparative Toxicogenomics Database
Pathway Commons computed the links between genes from records about chemicals. Many just mean that two genes share a chemical or a treatment in the cited papers.

MMD has its expression controlled by INS [PMID 28628672]; NOG [PMID 27188386].
MMD is affected by 17beta-estradiol [PMID 21185374]; 3-isobutyl-1-methyl-7H-xanthine [PMID 28628672]; 5-aza-2'-deoxycytidine [PMID 23300844]; Arsenic Trioxide [PMID 20458559]; Lactic Acid [PMID 30851411]; Resveratrol [PMID 12002526]; Vincristine [PMID 23649840]; aflatoxin B1 [PMID 20106945, 23630614, 25378103, 27153756]; benzo[a]pyrene [PMID 27901495, 32234424]; benzo[a]pyrene diol epoxide I [PMID 26238291]; bisphenol A [PMID 21786754, 25181051, 27685785, 28628672, 30903817, 32156529]; calcitriol [PMID 16002434]; cisplatin [PMID 23300844, 27594783]; copper(II) sulfate [PMID 19549813]; cyclosporin A [PMID 20106945, 25562108]; dexamethasone [PMID 28628672]; dorsomorphin [PMID 27188386]; doxorubicin [PMID 29803840]; ellagic acid [PMID 12002526]; fenofibrate [PMID 25572481]; formaldehyde [PMID 23649840]; hydrogen peroxide [PMID 18951874]; indometacin [PMID 28628672]; leflunomide [PMID 28988120]; menadione [PMID 20044591].
MMD is affected by methyl methanesulfonate [PMID 23649840]; mifepristone [PMID 17584828]; paracetamol [PMID 29067470]; perfluorooctanoic acid [PMID 25868421, 28511854]; phenylmercury acetate [PMID 26272509, 27188386]; potassium chromate [PMID 22714537]; progesterone [PMID 20864642]; silicon dioxide [PMID 25895662]; sunitinib [PMID 31533062]; valproic acid [PMID 17292431, 23179753, 25979313, 29154799].